MNXR167073: N-(long-chain-acyl)ethanolamine deacylase

Reaction: (9Z,12Z)-octadecadienoate + ethanolamine = N-(9Z,12Z-octadecadienoyl)-ethanolamine + H2O
Mass and charge balanced.
Compounds:
- (9Z,12Z)-octadecadienoate (MNXM1108069; chebi:30245), C18H31O2, charge -1, SMILES CCCCC/C=C\C/C=C\CCCCCCCC(=O)[O-]
- ethanolamine (MNXM218; chebi:57603), C2H8NO, charge 1, SMILES [NH3+]CCO
- N-(9Z,12Z-octadecadienoyl)-ethanolamine (MNXM60186; chebi:64032), C20H37NO2, charge 0, SMILES CCCCC/C=C\C/C=C\CCCCCCCC(=O)NCCO
- H2O (WATER; mnx:WATER), H2O, charge 0, SMILES [H]O[H]
EC numbers: 3.5.1.60 (N-(long-chain-acyl)ethanolamine deacylase); 3.5.1.99 (fatty acid amide hydrolase)

The same reaction in each source database:
- MetaCyc RXN-20509: linoleoyl ethanolamide + H2O => linoleate + ethanolamine
- Rhea 35567: N-(9Z,12Z-octadecadienoyl)-ethanolamine + H2O = ethanolamine + (9Z,12Z)-octadecadienoate
- SABIO-RK 15171: H2O + Linoleoylethanolamide = Ethanolamine + Linoleate
